Curated chemical-gene interactions, Comparative Toxicogenomics Database
Organism: Fundulus heteroclitus

Effects on cell and tissue processes:
- [sodium arsenite results in increased excretion] which results in increased transport of the compound, in Kidney Tubules, Proximal (PMID 36201872)

Compound: (N-5-(4-nitrobenzofurazan-7-yl)lysyl(8))cyclosporine (MeSH C091682)
